MNXR120185: reaction in the MetaNetX namespace

Reaction: acetyl-CoA (MNXM1104266) + (11Z)-tetradecenol (MNXM26742) = CoA (MNXM727276) + 11Z-Tetradecenyl acetate (MNXM99193)
Mass and charge balanced.
Compounds:
- acetyl-CoA (MNXM1104266; chebi:57288), C23H34N7O17P3S, charge -4, SMILES CC(=O)SCCNC(=O)CCNC(=O)[C@H](O)C(C)(C)COP(=O)([O-])OP(=O)([O-])OC[C@H]1O[C@@H](N2C=NC3=C2N=CN=C3N)[C@H](O)[C@@H]1OP(=O)([O-])[O-]
- (11Z)-tetradecenol (MNXM26742; metacycM:CPD-17807), C14H28O, charge 0, SMILES CC/C=C\CCCCCCCCCCO
- CoA (MNXM727276; chebi:57287), C21H32N7O16P3S, charge -4, SMILES CC(C)(COP(=O)([O-])OP(=O)([O-])OC[C@H]1O[C@@H](N2C=NC3=C2N=CN=C3N)[C@H](O)[C@@H]1OP(=O)([O-])[O-])[C@@H](O)C(=O)NCCC(=O)NCCS
- 11Z-Tetradecenyl acetate (MNXM99193; chebi:179801), C16H30O2, charge 0, SMILES CC/C=C\CCCCCCCCCCOC(C)=O
EC numbers: 2.3.1

The same reaction in each source database:
- MetaCyc RXN-16552: (11Z)-tetradecenol + acetyl-CoA => (11Z)-tetradecen-1-yl acetate + coenzyme A
- ModelSEED rxn45319: Acetyl-CoA + (11Z)-tetradec-11-enol = CoA + (11Z)-tetradec-11-en-1-yl acetate
